Pathway figure: Manganese superoxide dismutase polymorphism, treatment-related toxicity and disease-free survival in SWOG 8897 clinical trial for breast cancer
Paper: Manganese superoxide dismutase polymorphism, treatment-related toxicity and disease-free survival in SWOG 8897 clinical trial for breast cancer. Song Yao, et al. Breast Cancer Res Treat. ;124(2):433-439. PMC2968705, Figure 1
Automatic matches of the figure's words to Homo sapiens gene names (unchecked): SOD2, GPX5, SOD1, SOD3, GPX1, MPO, GPX6, GPX3, CAT, GPX4, GPX2, GPX7, GPX8

Caption: Variant: non-synonymous coding SNP rs4880 of SOD2 gene, T (Valine) ➡ C (Alanine)Function: C variant associated with better mitochondrial targetingHypothesis: C variant associated with less toxicity but poorer survival after treatment
